Prototypical angiogenic cytokine signalling pathways invoking endogenous NO production and subsequent kinase cascade activation
Emerging role of PKA/eNOS pathway in therapeutic angiogenesis for ischaemic tissue diseases. Shyamal C. Bir, et al. Cardiovasc Res. 2012 Jul 1;95(1):7-18. PMC3378310, Figure 1

Prototypical angiogenic cytokine signalling pathways invoking endogenous NO production and subsequent kinase cascade activation. VEGF/VEGFR2 binding stimulates AKT/PKA mediated eNOS activation and NO production. NO mediated activation of sGC increases cGMP formation and PKG activity modulating subsequent MAPK cascades Ras, Raf, and ERK1/2 signalling. These events regulate EC proliferation and migration, and extracellular matrix remodelling resulting in angiogenesis.
